Creatine Drug Metabolism (PW132605)

Organism: Homo sapiens
Category: Metabolic

Summary:
Creatine is a drug that is not metabolized by the human body as determined by current research and biotransformer analysis. Creatine passes through the liver and is then excreted from the body mainly through the kidney.

Proteins:
Solute carrier organic anion transporter family member 1B1 (SLCO1B1, Q9Y6L6)

Compounds and other labels in the diagram:
Creatine; Liver

References:
PMID 29126136